Pathway: lipopolysaccharide biosynthesis
Organism: Pasteurella multocida (strain Pm70)

Class: Bacterial outer membrane biogenesis

Member: 2-dehydro-3-deoxyphosphooctonate aldolase, gene kdsA (PM0558), UniProt P57853, EC 2.5.1.55
  D-arabinose 5-phosphate + phosphoenolpyruvate + H2O = 3-deoxy-alpha-D-manno-2-octulosonate-8-phosphate + phosphate [RHEA:14053]
  Location: Cytoplasm
Member: 3-deoxy-manno-octulosonate cytidylyltransferase, gene kdsB (PM0858), UniProt P57883, EC 2.7.7.38
  3-deoxy-alpha-D-manno-oct-2-ulosonate + CTP = CMP-3-deoxy-beta-D-manno-octulosonate + diphosphate [RHEA:23448]
  Location: Cytoplasm
  Function: Activates KDO (a required 8-carbon sugar) for incorporation into bacterial lipopolysaccharide in Gram-negative bacteria.
  Evidence for the pathway: by sequence model
